LIPE (Homo sapiens): relations recorded in Comparative Toxicogenomics Database
This database curates links between chemicals and genes. Its gene-to-gene pairs are inferred by rule, often only because both genes are linked to the same chemical, so the cited papers may not show a direct effect.

LIPE controls consumption of all-trans-retinyl palmitate [PMID 16741517].
LIPE has its expression controlled by TGFB1 [PMID 30165855].
LIPE is affected by (R)-adrenaline [PMID 7155675]; 17beta-estradiol [PMID 30165855]; 3',5'-cyclic AMP [PMID 7155675]; 4,4'-sulfonyldiphenol [PMID 27685785, 30616060, 34186270]; ATP [PMID 7155675]; Bisphenol B [PMID 34186270]; Niacin [PMID 14749208, 19131065]; Nicotinic acid [PMID 14749208, 19131065]; Rosiglitazone [PMID 15887043, 18643838, 21515302, 23150725, 33137425]; Tenofovir [PMID 20032539]; acrylamide [PMID 32763439]; bisphenol A [PMID 34186270]; bisphenol F [PMID 34186270]; cisplatin [PMID 27392435]; cobalt dichloride [PMID 12032628, 22917661]; desferrioxamine B [PMID 12032628]; dexamethasone [PMID 25047013]; dioxygen [PMID 12032628]; doxorubicin [PMID 29803840]; hormone [PMID 3420405]; nickel atom [PMID 25583101]; ozone [PMID 35430440]; sunitinib [PMID 31533062]; theophylline [PMID 7155675]; tuberostemonine [PMID 37236577].
LIPE is affected by valproic acid [PMID 24489787, 29501571]; zidovudine [PMID 20032539].